Lobelanine (cpd07046) in ModelSEED biochemistry

formula C22H26NO2, charge 1, mass 335.0; SMILES C[NH+]1[C@@H](CC(=O)c2ccccc2)CCC[C@H]1CC(=O)c1ccccc1; InChIKey IDEMKXUAULKYJV-BGYRXZFFSA-O

KEGG C10157

Formed in:
- Lobeline => 2 H+ + Lobelanine (rxn12074)
Consumed in:
- CoA + Lobelanine => (E)-Cinnamate + Benzoyl-CoA + Piperideine (rxn12073)